RAX2 (SGD:S000004074)
GO-CAM causal activity model. Organism: Saccharomyces cerevisiae S288C.

Annotated activities:
- RAX2 acts in intracellular protein localization (input cellular bud scar; input NBA1) [PMID 25416945]
- RAX2 acts in bipolar cellular bud site selection [PMID 11110666]
- RAX2 acts in intracellular protein localization (input cellular bud scar; input NIS1) [PMID 25416945]
- RAX2 has no recorded molecular function [GO_REF:0000015]
- RAX2 acts in axial cellular bud site selection [PMID 29074565]
Other statements:
- RAX2 (located in cellular bud neck) [PMID 26928762]
- RAX2 (located in cellular bud scar) [PMID 25416945]
- RAX2 (located in endoplasmic reticulum) [PMID 26928762]
- RAX2 (located in mitochondrion) [PMID 16823961]